Pathway: pyridoxine 5'-phosphate biosynthesis
Organism: Nostoc sp. (strain PCC 7120 / SAG 25.82 / UTEX 2576)

Class: Cofactor biosynthesis

Sub-pathway: pyridoxine 5'-phosphate from D-erythrose 4-phosphate
Step 4 of 5: 4-hydroxythreonine-4-phosphate dehydrogenase, gene pdxA (alr4755), UniProt P58711, EC 1.1.1.262
  4-(phosphooxy)-L-threonine + NAD(+) = 3-amino-2-oxopropyl phosphate + CO2 + NADH [RHEA:32275]
  Cofactors: a divalent metal cation
  Location: Cytoplasm
  Evidence for the pathway: by sequence model
Step 5 of 5: Pyridoxine 5'-phosphate synthase, gene pdxJ (all0218), UniProt Q8Z080, EC 2.6.99.2
  3-amino-2-oxopropyl phosphate + 1-deoxy-D-xylulose 5-phosphate = pyridoxine 5'-phosphate + phosphate + 2 H2O + H(+) [RHEA:15265]
  Location: Cytoplasm
  Function: Catalyzes the complicated ring closure reaction between the two acyclic compounds 1-deoxy-D-xylulose-5-phosphate (DXP) and 3-amino-2-oxopropyl phosphate (1-amino-acetone-3-phosphate or AAP) to form pyridoxine 5'-phosphate (PNP) and inorganic phosphate.
  Evidence for the pathway: by sequence model
